MNXR137907: Poly(beta-D-mannuronate) C5-epimerase

Reaction: (beta-D-Mannuronate)n (MNXM741493) = Alginate (MNXM90943)
Not balanced or not checked.
EC numbers: 5.1.3.-

The same reaction in each source database:
- ModelSEED rxn14315 (Poly(beta-D-mannuronate) C5-epimerase; R08693): (beta-D-Mannuronate)n = Alginate
